Organism: Homo sapiens
Source: CORUM
Cell line: HEK293 cells
Purification: coimmunoprecipitation; cosedimentation through density gradient
Reference: PMID 1234567

Subunits (14):
- SMARCE1 (SWI/SNF related BAF chromatin remodeling complex subunit E1): SWI/SNF-related matrix-associated actin-dependent regulator of chromatin subfamily E member 1
- DPF2 (double PHD fingers 2): Zinc finger protein ubi-d4
- SMARCD2 (SWI/SNF related BAF chromatin remodeling complex subunit D2): SWI/SNF-related matrix-associated actin-dependent regulator of chromatin subfamily D member 2
- BCL7C (BAF chromatin remodeling complex subunit BCL7C): B-cell CLL/lymphoma 7 protein family member C
- SMARCC2 (SWI/SNF related BAF chromatin remodeling complex subunit C2): SWI/SNF complex subunit SMARCC2
- ACTL6A (actin like 6A): Actin-like protein 6A
- SMARCA2 (SWI/SNF related BAF chromatin remodeling complex subunit ATPase 2): Probable global transcription activator SNF2L2
- BCL7A (BAF chromatin remodeling complex subunit BCL7A): B-cell CLL/lymphoma 7 protein family member A
- ARID1A (AT-rich interaction domain 1A): AT-rich interactive domain-containing protein 1A
- ACTB (actin beta): Actin, cytoplasmic 1
- SMARCD1 (SWI/SNF related BAF chromatin remodeling complex subunit D1): SWI/SNF-related matrix-associated actin-dependent regulator of chromatin subfamily D member 1
- SMARCB1 (SWI/SNF related BAF chromatin remodeling complex subunit B1): SWI/SNF-related matrix-associated actin-dependent regulator of chromatin subfamily B member 1
- ARID1B (AT-rich interaction domain 1B): AT-rich interactive domain-containing protein 1B
- SMARCC1 (SWI/SNF related BAF chromatin remodeling complex subunit C1): SWI/SNF complex subunit SMARCC1

Complex: cBAF complex
The megadalton-sized mammalian SWI/SNF (mSWI/SNF, or BAF) family of adenosine triphosphate (ATP)–dependent chromatin remodeling complexes contains multiple histone recognition domains (readers) and generally sequence-non-specific DNA binding domains and thus has the potential for combinatorial readout of diverse epigenetic modifications and nucleosomal features. The cBAF complex has a mass of 1.04 MDa. All BAF complexes contain an ATPase subunit, either SMARCA4 (BRG1) or SMARCA2 (BRM), that catalyzes the hydrolysis of ATP. In this entry, we used SMARCA2.
Synonyms: canonical BAF complex
Functions: chromatin remodeling; regulation of DNA-templated transcription; nBAF complex
